Regulon: GntR regulon
Species: Vibrio shilonii AK1
Database: RegPrecise 3
Biological process: Gluconate utilization
Effector: Gluconate
Regulator family: LacI
Regulator locus tag: VSAK1_19449
Regulog: GntR - Vibrionales
Regulator type: Transcription factor
Regulation mode: repressor
Size: 2 genes in 1 operons
Method: comparative genomics reconstruction; positions are relative to the first gene's start codon

Regulated operons:
- gntK-edd. Sites: AAAAGTTACCGGTATCATGT at -129 (score 5.9); TCATGTTACCAGTAACATCG at -115 (score 5.9). Genes: gntK (VSAK1_19439): Thermoresistant gluconokinase (EC 2.7.1.12); edd (VSAK1_19444): 6-phosphogluconate dehydratase (EC 4.2.1.12).
